C-ERBB-3: pathway-derived functional interactions
Reactome functional interaction network. Organism: Homo sapiens.

C-ERBB-3 acts on [activation] GRB2, SHC1.
C-ERBB-3 is functionally linked, without direction, to [same complex] CSK, HER2.